EC 6.5.1.4: RNA 3'-terminal-phosphate cyclase (ATP) (BRENDA) (part 1 of 2)
Reaction: ATP + [RNA]-3'-(3'-phospho-ribonucleoside) = AMP + diphosphate + [RNA]-3'-(2',3'-cyclophospho)-ribonucleoside
Class: Ligases > Forming phosphoric-ester bonds > Ligases that form phosphoric-ester bonds (only sub-subclass identified to date)
Synonyms: RNA cyclase, RNA 3'-terminal phosphate cyclase, RNA-3'-phosphate cyclase, RNA 3'-terminal phosphate cylase, RNA 3'-teminal phosphate cyclase, Rcl1p, RNA 3'-phosphate cyclase, Rtc, St-Rtc, RtcA, Rtc1, RNL, PH1529

Protein in Homo sapiens: studied in [Reinberg 1985, Filipowicz 1983, Vicente 1988, Filipowicz 1990, Gu 1997, Tanaka 2009, Das 2013, Filipowicz 2016]; RTCA (O00442) [Genschik 1997]; human [Filipowicz 1998, Billy 2000]
Reaction and mechanism in Homo sapiens: ATP + [RNA]-3'-(3'-phospho-ribonucleoside) = AMP + diphosphate + [RNA]-3'-(2',3'-cyclophospho)-ribonucleoside (formation of a covalent cyclase-AMP intermediate) [Vicente 1988]
Natural substrates and products in Homo sapiens: ATP + RNA 3'-terminal-phosphate -> ? (role in RNA processing) [Filipowicz 1983]; ATP + RNA 3'-terminal-phosphate -> ? (the enzyme could be involved in the maintenance of cyclic ends in tRNA splicing intermediates or in the cyclization of the 3' end of U6 sbRNA) [Genschik 1997]; ATP + [RNA 3'-phosphate cyclase]-L-histidine -> [RNA 3'-phosphate cyclase]-Ntau-(5'-adenylyl)-L-histidine + diphosphate [Filipowicz 2016]; ATP + [RNA]-3'-(3'-phospho-ribonucleoside) -> AMP + diphosphate + [RNA]-3'-(2',3'-cyclophospho)-ribonucleoside [Filipowicz 2016]; [RNA 3'-phosphate cyclase]-Ntau-(5'-adenylyl)-L-histidine + [RNA]-3'-(3'-phospho-ribonucleoside) -> [RNA 3'-phosphate cyclase]-L-histidine + [RNA]-3'-ribonucleoside-3'-(5'-diphosphoadenosine) [Filipowicz 2016]; [RNA]-3'-ribonucleoside-3'-(5'-diphosphoadenosine) -> [RNA]-3'-(2',3'-cyclophospho)-ribonucleoside + AMP [Filipowicz 2016]
Substrates and products in Homo sapiens: ATP + RNA 3'-terminal-phosphate -> AMP + diphosphate + RNA terminal-2',3'-cyclic-phosphate (ir) [Reinberg 1985]; ATP + RNA 3'-terminal-phosphate -> AMP + diphosphate + RNA terminal-2',3'-cyclic-phosphate ((Up)10Gp is cyclized at a faster rate than tRNAApGp or AUGp) [Reinberg 1985]; ATPgammaS + RNA 3'-terminal-phosphate -> AMP + thiodiphosphate + RNA terminal-2',3'-cyclic-phosphate (ir) [Reinberg 1985]; ATP/diphosphate exchange reaction not detected [Reinberg 1985]; ATP + RNA 3'-terminal-phosphate -> AMP + diphosphate + RNA terminal-2',3'-cyclic-phosphate [Filipowicz 1983, Filipowicz 1990, Filipowicz 1998, Das 2013]; ATP + RNA 3'-terminal-phosphate -> AMP + diphosphate + RNA terminal-2',3'-cyclic-phosphate (no activity with dATP) [Vicente 1988]; ATPgammaS + RNA 3'-terminal-phosphate -> AMP + thiodiphosphate + RNA terminal-2',3'-cyclic-phosphate [Vicente 1988, Filipowicz 1990]; CTP + RNA 3'-terminal-phosphate -> CMP + diphosphate + RNA terminal-2',3'-cyclic-phosphate [Vicente 1988]; GTP + RNA 3'-terminal-phosphate -> GMP + diphosphate + RNA terminal-2',3'-cyclic-phosphate [Vicente 1988, Filipowicz 1998]; UTP + RNA 3'-terminal-phosphate -> UMP + diphosphate + RNA terminal-2',3'-cyclic-phosphate [Vicente 1988]; CTP + RNA 3'-terminal-phosphate -> CMP + diphosphate + RNA terminal-2',3'-cyclic-phosphate (reaction proceeds 15-20 times slower than in presence of ATP) [Filipowicz 1990]; GTP + RNA 3'-terminal-phosphate -> GMP + diphosphate + RNA terminal-2',3'-cyclic-phosphate (reaction proceeds 15-20 times slower than in presence of ATP) [Filipowicz 1990]; UTP + RNA 3'-terminal-phosphate -> UMP + diphosphate + RNA terminal-2',3'-cyclic-phosphate (reaction proceeds 15-20 times slower than in presence of ATP) [Filipowicz 1990]; ATP + oligodeoxyribonucleotide 3'-terminal phosphate -> AMP + diphosphate + oligodeoxyribonucleotide-2',3'-cyclic-phosphate (500fold poorer substrate than oligoribonucleotide 3'-terminal phosphate) [Genschik 1997]; ATP + RNA 3'-terminal-phosphate -> AMP + diphosphate + RNA terminal-2',3'-cyclic-phosphate (oligoribonucleotides) [Genschik 1997]; ATP + RNA 3'-terminal-phosphate -> AMP + diphosphate + RNA terminal-2',3'-cyclic-phosphate (human U6 small nuclear RNA) [Gu 1997]; ATP + (Ap)npAp -> AMP + ? (pure oligoribonucleotide) [Filipowicz 1998]; ATP + (Up)10pGp -> AMP + ? (pure oligoribonucleotide) [Filipowicz 1998]; ATP + 5S rRNA-pCp -> AMP + ? [Filipowicz 1998]; ATP + AAAAUAAAAGCp -> AMP + ? (pure oligoribonucleotide) [Filipowicz 1998]
Substrates and products in Homo sapiens: ATP + AAAAUAAAAGp -> AMP + ? (pure oligoribonucleotide) [Filipowicz 1998]; ATP + AUGp -> AMP + ? (pure oligoribonucleotide) [Filipowicz 1998]; ATP + CCCCACCCCGp -> AMP + ? (pure oligoribonucleotide) [Filipowicz 1998]; ATP + CCCCCACCCCGCp -> AMP + ? (pure oligoribonucleotide) [Filipowicz 1998]; ATP + tobacco mosaic virus RNA -> AMP + ? (fragments modified by ligation of pGp, pAp, or pCp) [Filipowicz 1998]; ATP + tRNA-pNp -> AMP + ? [Filipowicz 1998]; trinucleotides are the shortest oligonucleotides able to act as substrates, ribonucleoside 3'-phosphates and ribonucleoside 5',3'-phosphates are no substrates [Filipowicz 1998]; ATP + RNA 3'-terminal-phosphate -> AMP + diphosphate + RNA terminal-2',3'-cyclic-phosphodiester [Billy 2000]; ATP + AAAAUAAAAGpCp => AMP + diphosphate + AAAAUAAAAGpC-2',3'-cyclic phosphate [Tanaka 2009]; ATP + RNA 2'-terminal-phosphate -> ? [Das 2013]; the enzyme is incapable of phosphodiester synthesis (i.e., ligation) following adenylation of the 5'-terminal phosphate [Filipowicz 2016]
Cofactors in Homo sapiens: ATP (requires ATP as cofactor, other ribonucleoside triphosphates are used very inefficiently) [Filipowicz 1998]
Metals and ions in Homo sapiens: Mg2+ (required) [Reinberg 1985, Vicente 1988]; Mg2+ (Km: 2.5 mM) [Reinberg 1985]; Mn2+ (cannot replace Mg2+ in activation) [Reinberg 1985]; Ca2+ (only 5% of the activation by Mg2+) [Vicente 1988, Filipowicz 1990]; K+ (optimal concentration: 150-200 mM) [Vicente 1988, Filipowicz 1990]; Mg2+ (maximal activity at 4-5 mM) [Vicente 1988, Filipowicz 1990]; Mn2+ (only 5% of the activation by Mg2+) [Vicente 1988, Filipowicz 1990]; Na+ (optimal concentration: 150-200 mM) [Vicente 1988, Filipowicz 1990]
Inhibitors (-) in Homo sapiens: NEM [Reinberg 1985, Vicente 1988, Filipowicz 1990]; SDS [Reinberg 1985]; Sodium phosphate [Reinberg 1985]; Vanadyl-ribonucleoside complex [Reinberg 1985, Filipowicz 1990]; iodoacetamide [Vicente 1988, Filipowicz 1990]
KM in Homo sapiens: 0.002 mM for ATP [Reinberg 1985]; 0.006 mM for ATPgammaS [Reinberg 1985]; 0.006 mM for ATP [Vicente 1988, Filipowicz 1990, Filipowicz 1998]; 0.006 mM for ATPgammaS (ATP) [Vicente 1988, Filipowicz 1990]; 0.2 mM for GTP [Vicente 1988, Filipowicz 1990, Filipowicz 1998]; 0.0017 mM for ATP [Tanaka 2009]
Specific activity in Homo sapiens: 0.021 µmol/min/mg [Reinberg 1985]
Function in Homo sapiens: metabolism (synthesis of RNA 2',3'-cyclic phosphate ends via an ATP-dependent pathway comprising three nucleotidyl transfer steps: reaction of Rtc with ATP to form a covalent Rtc-(histidinyl-N)-AMP intermediate and release diphosphate, transfer of AMP from Rtc1 to an RNA 3'-phosphate to form an RNA(3')pp(5')A intermediate; and attack by the terminal nucleoside O2' on the 3'-phosphate to form an RNA 2',3'-cyclic phosphate product and release AMP) [Tanaka 2009]
Localisation in Homo sapiens: nucleus [Filipowicz 1990, Genschik 1997]; nucleolus [Billy 2000]
Source tissue in Homo sapiens: HeLa cell [Reinberg 1985, Filipowicz 1983, Vicente 1988, Filipowicz 1990, Filipowicz 2016]
Variants in Homo sapiens: D297A (enzyme inactive) [Tanaka 2009]; E14A (activity very low, only 4% of RNA is cyclized compared to 95% with wild-type enzyme) [Tanaka 2009]; H320A (enzyme inactive) [Tanaka 2009]; H326A (almost same activiy like wild-type enzyme) [Tanaka 2009]; H52A (half activity compared to wild-type enzyme) [Tanaka 2009]; Q51A (almost same activiy like wild-type enzyme) [Tanaka 2009]; R21A (enzyme inactive) [Tanaka 2009]; R40A (enzyme inactive) [Tanaka 2009]; R43A (enzyme inactive) [Tanaka 2009]; Y294A (enzyme inactive) [Tanaka 2009]; H320A (mutant is unreactive with either 3'-phosphate RNA end or 2'-phosphate RNA end) [Das 2013]
Subunits in Homo sapiens: monomer (1 * 38000-40000, SDS-PAGE) [Vicente 1988, Filipowicz 1990]
Molecular weight in Homo sapiens: 38000-40000 Da (glycerol density gradient sedimentation, gel filtration) [Reinberg 1985, Vicente 1988, Filipowicz 1990]; 39400 Da (calculated from cDNA) [Filipowicz 1998]; 40000 Da (SDS-PAGE) [Filipowicz 1998]; 39000 Da (SDS-PAGE) [Tanaka 2009]
pH optimum in Homo sapiens: 8-9 [Vicente 1988, Filipowicz 1990, Filipowicz 1998]; 7.4 (assay at) [Das 2013]
pH range in Homo sapiens: 8-10.5 (8.0-9.0: maximal activity, 10.5: 70% of maximal activity) [Filipowicz 1990]
Temperature optimum in Homo sapiens: 30 °C (similar rates of reaction at 25°C, 30°C, and 37°C) [Vicente 1988, Filipowicz 1990]; 37 °C (assay at) [Das 2013]
Temperature range in Homo sapiens: 37 °C (0°C: 25% of maximal activity, 12°C: 60% of maximal activity, 25-37°C: maximal activity) [Vicente 1988, Filipowicz 1990]
Thermal stability in Homo sapiens: 42 °C (5 min, 55% loss of activity) [Vicente 1988]; 50 °C (5 min, 95% loss of activity) [Vicente 1988]; 4 °C (3 d, 50% loss of activity) [Filipowicz 1990]; 20 °C (3-4 h, 50% loss of activity) [Filipowicz 1990]
Stability in Homo sapiens: not affected by several cycles of freezing and thawing [Vicente 1988, Filipowicz 1990]; resistant to protease digestion [Vicente 1988, Filipowicz 1990]
Storage in Homo sapiens: -70°C, stable for at least 3 months [Reinberg 1985]; 4°C, 50% loss of activity after 3 days [Reinberg 1985]; -70°C, stable for at least 6 months [Vicente 1988, Filipowicz 1990]
Cloning in Homo sapiens: overexpression in Escherichia coli [Genschik 1997]; cloned and overexpressed in Escherichia coli as fusion protein with glutathione S-transferase [Filipowicz 1998]; cDNA characterized [Billy 2000]; expressed in Escherichia coli [Tanaka 2009]; expressed in Escherichia coli as a His-tagged fusion protein [Das 2013]
Purification in Homo sapiens: recombinant enzyme [Filipowicz 1998]; using Ni-NTA chromatography [Das 2013]
Names used in Homo sapiens: RNA 3'-terminal phosphate cyclase [Filipowicz 1998, Filipowicz 2016]; RNA 3'-phosphate cyclase [Billy 2000, Tanaka 2009]; Rtc [Tanaka 2009]; Rtc1 [Tanaka 2009, Das 2013]; RtcA [Filipowicz 2016]

Protein in Escherichia coli: studied in [Filipowicz 1998, Chakravarty 2011, Das 2013, Filipowicz 2016]; rtcB (P46850) [Genschik 1998]; rtcA (P46849) [Billy 1999, Palm 2000, Tanaka 2009, Tanaka 2010]
Natural substrates and products in Escherichia coli: nonessential as demonstrated by knockout experiments [Genschik 1998]; precise function is not known, may be responsible for generating or regenerating cyclic phosphate RNA ends required by RNA ligases [Billy 1999]; ATP + [RNA 3'-phosphate cyclase]-L-histidine -> [RNA 3'-phosphate cyclase]-Ntau-(5'-adenylyl)-L-histidine + diphosphate [Filipowicz 2016]; ATP + [RNA]-3'-(3'-phospho-ribonucleoside) -> AMP + diphosphate + [RNA]-3'-(2',3'-cyclophospho)-ribonucleoside [Filipowicz 2016]; [RNA 3'-phosphate cyclase]-Ntau-(5'-adenylyl)-L-histidine + [RNA]-3'-(3'-phospho-ribonucleoside) -> [RNA 3'-phosphate cyclase]-L-histidine + [RNA]-3'-ribonucleoside-3'-(5'-diphosphoadenosine) [Filipowicz 2016]; [RNA]-3'-ribonucleoside-3'-(5'-diphosphoadenosine) -> [RNA]-3'-(2',3'-cyclophospho)-ribonucleoside + AMP [Filipowicz 2016]
Substrates and products in Escherichia coli: ATP + 5S rRNA -> AMP + ? (modified by ligation of [5'-P]pCp to the 3'-terminus) [Filipowicz 1998]; ATP + AAAAUAAAAGCp -> AMP + ? (pure oligoribonucleotide) [Filipowicz 1998]; ATP + AAAAUAAAAGp -> AMP + ? (pure oligoribonucleotide) [Filipowicz 1998]; ATP + CCCCACCCCGp -> AMP + ? (pure oligoribonucleotide) [Filipowicz 1998]; ATP + human U14 snoRNA -> AMP + ? (modified by ligation of [5'-P]pCp to the 3'-terminus) [Filipowicz 1998]; ATP + RNA 3'-terminal-phosphate -> AMP + diphosphate + RNA terminal-2',3'-cyclic-phosphate [Filipowicz 1998, Palm 2000]; GTP + RNA 3'-terminal-phosphate -> GMP + diphosphate + RNA terminal-2',3'-cyclic-phosphate [Filipowicz 1998]; nucleoside 3'-monophosphates and nucleoside 5',3'-bisphosphates are no substrates [Filipowicz 1998]; ATP + 5S rRNA -> AMP + ? [Genschik 1998]; ATP + human U14 snoRNA -> AMP + ? [Genschik 1998]; ATP + RNA 3'-terminal-phosphate -> AMP + diphosphate + RNA terminal-2',3'-cyclic-phosphodiester [Genschik 1998, Billy 1999]; ATP + AAAACAAAAGp -> AMP + ? [Billy 1999]; ATP + AAAAUAAAAGpCp => AMP + diphosphate + AAAAUAAAAGpC-2',3'-cyclic phosphate [Tanaka 2009, Tanaka 2010]; ATP + DNA 5'-terminal-phosphate -> AMP + AppDNA (RtcA also catalyzes adenylylation of 5'-phosphate ends of DNA strands to form AppDNA product) [Chakravarty 2011]; ATP + RNA 3'-terminal-phosphate -> AMP + diphosphate + RNA terminal-2',3'-cyclic phosphate (RtcA catalyzes the synthesis of RNA 2',3'-cyclic phosphate ends via an ATP-dependent pathway comprising three nucleotidyl transfer steps: reaction of RtcA with ATP to form a covalent RtcA-(histidinyl-N)-AMP intermediate and release diphosphate, transfer of AMP from RtcA to an RNA 3'-phosphate to form an RNA(3')pp(5')A intermediate, and attack by the terminal nucleoside O2' on the 3'-phosphate to form an RNA 2',3'-cyclic phosphate product and release AMP) [Chakravarty 2011]; ATP + RNA 5'-terminal-phosphate -> AMP + AppRNA (RtcA also catalyzes adenylylation of 5'-phosphate ends of RNA strands to form AppRNA product) [Chakravarty 2011]; RtcA readily adenylylates the 5'-phosphate at a 5'-PO4/3'-OH nick in duplex DNA but is unable to covert the nicked DNA-adenylate to a sealed phosphodiester [Chakravarty 2011]; ATP + RNA 2'-terminal-phosphate -> ? (the rate of 2'-phosphate cyclization by RtcA is five orders of magnitude slower than 3'-phosphate cyclization, notwithstanding that RtcA binds with similar affinity to RNA3'p and RNA2'p substrates) [Das 2013]; ATP + RNA 3'-terminal-phosphate -> AMP + diphosphate + RNA terminal-2',3'-cyclic-phosphate (RtcA can quantitatively cyclize 8-mer, 6-mer, and 4-mer RNA3'p substrates) [Das 2013]
Substrates and products in Escherichia coli: the enzyme is incapable of phosphodiester synthesis (i.e., ligation) following adenylation of the 5'-terminal phosphate [Filipowicz 2016]
Cofactors in Escherichia coli: ATP [Filipowicz 1998, Chakravarty 2011]; ATP (ATP-dependent conversion of the 3'-phosphate to the 2',3'-cyclic phosphodiester) [Billy 1999]
Metals and ions in Escherichia coli: Mg2+ [Filipowicz 1998, Genschik 1998]; Mn2+ (able to replace Mg2+) [Filipowicz 1998]; no activity with Ca2+, Zn2+, or Cu2+ [Filipowicz 1998, Genschik 1998]; Mn2+ [Genschik 1998]; Mg2+ (required for activity, 2 mM Mg2+ is used in assay conditions) [Chakravarty 2011]
Inhibitors (-) in Escherichia coli: NaCl [Filipowicz 1998]; pC3'p [Genschik 1998]; pdCp [Genschik 1998]
KM in Escherichia coli: 0.02 mM for ATP [Filipowicz 1998]; 0.1 mM for GTP [Filipowicz 1998]; 0.02 mM for ATP (pH 7.6, 25°C) [Genschik 1998]
kcat in Escherichia coli: the rate of 2'-phosphate cyclization by RtcA is five orders of magnitude slower than 3'-phosphate cyclization, notwithstanding that RtcA binds with similar affinity to RNA3'p and RNA2'p substrates [Das 2013]
Function in Escherichia coli: metabolism (synthesis of RNA 2',3' cyclic phosphate ends via an ATP-dependent pathway comprising three nucleotidyl transfer steps: reaction of Rtc with ATP to form a covalent Rtc-(histidinyl-N)-AMP intermediate and release PPi, transfer of AMP from Rtc1 to an RNA 3'-phosphate to form an RNA(3')pp(5')A intermediate; and attack by the terminal nucleoside O2' on the 3'-phosphate to form an RNA 2',3' cyclic phosphate product and release AMP) [Tanaka 2009]; metabolism (RtcA might serve an end healing function in an RNA repair pathway, by converting RNA 2'-phosphates, which cannot be spliced by RtcB, to 2',3'-cyclic phosphates that can be sealed) [Das 2013]
Variants in Escherichia coli: C308A (recombinant mutant protein) [Billy 1999]; D287A (activity very low, 1% of wild-type enzyme) [Tanaka 2010]; E270A (reduced activity compared to wild-type enzyme, about 80%) [Tanaka 2010]; F135A (activity very low, 3% of wild-type enzyme) [Tanaka 2010]; F251A (considerably reduced activity compared to wild-type enzyme, about 30%) [Tanaka 2010]; H309A (activity very low, less than 10% of wild-type enzyme) [Tanaka 2010]; H309G (enzyme inactive) [Tanaka 2010]; P131G (considerably reduced activity compared to wild-type enzyme, about 35%) [Tanaka 2010]; Q104A (almost same activiy like wild-type enzyme) [Tanaka 2010]; Q288A (activity very low, 2% of wild-type enzyme) [Tanaka 2010]; S129A (almost same activiy like wild-type enzyme) [Tanaka 2010]; Y284A (considerably reduced activity compared to wild-type enzyme (12%)) [Tanaka 2010]; H309A (mutant is unreactive with either 3'-phosphate RNA end or 2'-phosphate RNA end) [Das 2013]
Subunits in Escherichia coli: homodimer (the apoenzyme of Escherichia coli RtcA crystallizes as a disulfide-linked homodimer and reveales a fold composed of four tandem modules, each comprising a four-stranded beta sheet overlying two alpha helices, X-ray diffraction) [Tanaka 2010]
pH optimum in Escherichia coli: 8.5 [Genschik 1998]; 5.5-6 (pH-optimum for DNA 5'-adenylylation Tris acetate buffer) [Chakravarty 2011]; 8-8.5 (pH-optimum for RNA 3'-cyclization) [Chakravarty 2011]; 7.4 (assay at) [Das 2013]
pH range in Escherichia coli: 6-10 [Genschik 1998]
Temperature optimum in Escherichia coli: 37 °C (assay at) [Das 2013]
Crystal structure in Escherichia coli: hanging drop vapor diffusion technique, 2 orthorhombic crystal forms, space group P2(1)2(1)2(1), unit-cell dimensions a : 101.8 A, b : 126.6 A and c : 128.8 A, and P2(1)2(1)2 with unit cell dimensions a : 125.8 A, b : 133.5 A, c : 51.0 A [Palm 2000]
Cloning in Escherichia coli: gene rtcA encoding cyclase cloned and overexpressed [Filipowicz 1998]; gene rtcA cloned and overexpressed [Genschik 1998]; cloned and overexpressed [Billy 1999]; bacterially overexpressed as a fusion protein [Palm 2000]; expressed in Escherichia coli BL21-Codon Plus (DE3) [Tanaka 2010]; expressed in Escherichia coli as a His-tagged fusion protein [Das 2013]
Purification in Escherichia coli: using Ni-NTA chromatography [Das 2013]
Names used in Escherichia coli: RNA 3'-terminal phosphate cyclase [Filipowicz 1998, Billy 1999, Palm 2000, Tanaka 2010, Filipowicz 2016]; RNA 3'-terminal phosphate cylase [Genschik 1998]; RNA 3'-phosphate cyclase [Tanaka 2009, Chakravarty 2011]; Rtc [Tanaka 2009]; RtcA [Tanaka 2009, Tanaka 2010, Chakravarty 2011, Das 2013, Filipowicz 2016]

Protein in Sulfurisphaera tokodaii: studied in [Shimizu 2008, Shimizu 2009]
Reaction and mechanism in Sulfurisphaera tokodaii: ATP + [RNA]-3'-(3'-phospho-ribonucleoside) = AMP + diphosphate + [RNA]-3'-(2',3'-cyclophospho)-ribonucleoside (upon binding of Mg2+ to residue E10, the triphosphate group of the trapped ATP changes its conformation, with help of ligands R17 and R39. The Nepsilon atom of H307 attacks the alpha-phosphate group to form a new P-N bond. When a truncated RNA is bound, its 3'-phosphate group may be forced to react with the phosphate group of AMP, and the activated 3'-phosphate group may be attacked by the 2'-hydroxyl group to generate the 2',3'-cyclic phosphodiester) [Shimizu 2008]
Substrates and products in Sulfurisphaera tokodaii: RNA-N3'p + ATP => RNA-N-2',3'-cyclic phosphate + AMP + diphosphate [Shimizu 2009]
Molecular weight in Sulfurisphaera tokodaii: 40000 Da (SDS-PAGE) [Shimizu 2009]
Crystal structure in Sulfurisphaera tokodaii: native enzyme, with AMP covalently bound, in complex with AMP, with ATP, or Mn2+, at 2.25 A, 2.25A, 2.9 A, 2.4 A and 3.2 A resolutions, respectively. Upon binding of Mg2+ to residue E10, the triphosphate group of the trapped ATP changes its conformation, with help of ligands R17 and R39. The Nepsilon atom of H307 attacks the alpha-phosphate group to form a new P-N bond. When a truncated RNA is bound, its 3'-phosphate group may be forced to react with the phosphate group of AMP, and the activiated 3'-phosphate group may be attacked by the 2'-hydroxyl group to generate the 2',3'-cyclic phosphodiester [Shimizu 2008]; crystallized in the states St-Rtc, St-Rtc+Mn, St-Rtc+ATP, St-Rtc+AMP and St-Rtc-AMP [Shimizu 2009]
Cloning in Sulfurisphaera tokodaii: expression in Escherichia coli [Shimizu 2008]; overexpressed in Escherichia coli [Shimizu 2009]
Names used in Sulfurisphaera tokodaii: RNA 3'-terminal phosphate cyclase [Shimizu 2009]; Rtc [Shimizu 2009]; St-Rtc [Shimizu 2009]

Protein in Saccharomyces cerevisiae: yeast [Filipowicz 1998, Billy 2000]
Substrates and products in Saccharomyces cerevisiae: ATP + RNA 3'-terminal-phosphate -> AMP + diphosphate + RNA terminal-2',3'-cyclic-phosphate [Filipowicz 1998]; ATP + RNA 3'-terminal-phosphate -> AMP + diphosphate + RNA terminal-2',3'-cyclic-phosphodiester [Billy 2000]
Localisation in Saccharomyces cerevisiae: nucleolus [Billy 2000]
Molecular weight in Saccharomyces cerevisiae: 40000 Da (predicted from open reading frame) [Billy 2000]
Cloning in Saccharomyces cerevisiae: expressed sequence tags encoding cyclase like protein identified [Filipowicz 1998]; gene RCL1 [Billy 2000]
Names used in Saccharomyces cerevisiae: RNA 3'-terminal phosphate cyclase [Filipowicz 1998]; Rcl1p [Billy 2000]; RNA 3'-phosphate cyclase [Billy 2000]

Protein in Mus musculus: mouse [Filipowicz 1998, Billy 2000]
Substrates and products in Mus musculus: ATP + RNA 3'-terminal-phosphate -> AMP + diphosphate + RNA terminal-2',3'-cyclic-phosphate [Filipowicz 1998]; ATP + RNA 3'-terminal-phosphate -> AMP + diphosphate + RNA terminal-2',3'-cyclic-phosphodiester [Billy 2000]
Localisation in Mus musculus: nucleolus [Billy 2000]
Cloning in Mus musculus: expressed sequence tags encoding cyclase like protein identified [Filipowicz 1998]; cDNA characterized, complements yeast strains depleted of Rcl1p [Billy 2000]
Names used in Mus musculus: RNA 3'-terminal phosphate cyclase [Filipowicz 1998]; RNA 3'-phosphate cyclase [Billy 2000]

Protein in Methanothermobacter thermautotrophicus: studied in [Zhelkovsky 2014]
Natural substrates and products in Methanothermobacter thermautotrophicus: ATP + [RNA 3'-phosphate cyclase]-L-histidine -> [RNA 3'-phosphate cyclase]-Ntau-(5'-adenylyl)-L-histidine + diphosphate [Zhelkovsky 2014]; ATP + [RNA]-3'-(3'-phospho-ribonucleoside) -> AMP + diphosphate + [RNA]-3'-(2',3'-cyclophospho)-ribonucleoside [Zhelkovsky 2014]; [RNA 3'-phosphate cyclase]-Ntau-(5'-adenylyl)-L-histidine + [RNA]-3'-(3'-phospho-ribonucleoside) -> [RNA 3'-phosphate cyclase]-L-histidine + [RNA]-3'-ribonucleoside-3'-(5'-diphosphoadenosine) [Zhelkovsky 2014]; [RNA]-3'-ribonucleoside-3'-(5'-diphosphoadenosine) -> [RNA]-3'-(2',3'-cyclophospho)-ribonucleoside + AMP [Zhelkovsky 2014]
Substrates and products in Methanothermobacter thermautotrophicus: the enzyme is also able to convert DNA-3'-phosphate to single-stranded DNA-3'-diphosphate-5'-adenylate but not able to modify a 3'-phosphate in nicked double-stranded DNA [Zhelkovsky 2014]
Names used in Methanothermobacter thermautotrophicus: RNL [Zhelkovsky 2014]

Protein in Xenopus laevis: studied in [Filipowicz 1983, Filipowicz 1990]
Natural substrates and products in Xenopus laevis: ATP + RNA 3'-terminal-phosphate -> ? (role in RNA processing) [Filipowicz 1983]; it was suggested that the enzyme could be responsible for the generation of the 2',3'-cyclic termini required for ligation of RNA by eukaryotic ligases and, consequently, be involved in tRNA slicing. It was found, however, that the slicing endonucleases responsible for the excision of introns from tRNA precursors in yeast and Xenopus sp. directly produce RNA molecules with cyclic phosphate ends [Filipowicz 1990]
Substrates and products in Xenopus laevis: ATP + RNA 3'-terminal-phosphate -> AMP + diphosphate + RNA terminal-2',3'-cyclic-phosphate [Filipowicz 1983, Filipowicz 1990]
Localisation in Xenopus laevis: nucleus [Filipowicz 1990]
Source tissue in Xenopus laevis: oocyte [Filipowicz 1983, Filipowicz 1990]

Protein in Escherichia coli YMC10: rtcB (P46850) [Genschik 1998]
Natural substrates and products in Escherichia coli YMC10: nonessential as demonstrated by knockout experiments [Genschik 1998]
Substrates and products in Escherichia coli YMC10: ATP + 5S rRNA -> AMP + ? [Genschik 1998]; ATP + human U14 snoRNA -> AMP + ? [Genschik 1998]; ATP + RNA 3'-terminal-phosphate -> AMP + diphosphate + RNA terminal-2',3'-cyclic-phosphodiester [Genschik 1998]

Protein in Pyrococcus horikoshii: rtcA (O59198) [Desai 2014]
Substrates and products in Pyrococcus horikoshii: the enzyme recognizes substrate RNA by ensuring that the terminal 3'-phosphate makes a large contribution to RNA binding [Desai 2014]
Crystal structure in Pyrococcus horikoshii: crystal structure of the enzyme in complex with a 3'-phosphate terminated RNA and adenosine in the AMP-binding pocket [Desai 2014]
Names used in Pyrococcus horikoshii: PH1529 (locus name) [Desai 2014]; RtcA [Desai 2014]

Protein in Aquifex aeolicus / Methanocaldococcus jannaschii: studied in [Filipowicz 1998]
Substrates and products in Aquifex aeolicus / Methanocaldococcus jannaschii: ATP + RNA 3'-terminal-phosphate -> AMP + diphosphate + RNA terminal-2',3'-cyclic-phosphate [Filipowicz 1998]
Cloning in Aquifex aeolicus / Methanocaldococcus jannaschii: gene encoding cyclase like protein present [Filipowicz 1998]
Names used in Aquifex aeolicus / Methanocaldococcus jannaschii: RNA 3'-teminal phosphate cyclase [Filipowicz 1998]

Protein in Arabidopsis thaliana / Caenorhabditis elegans / Dictyostelium discoideum / Toxoplasma gondii: studied in [Filipowicz 1998]
Substrates and products in Arabidopsis thaliana / Caenorhabditis elegans / Dictyostelium discoideum / Toxoplasma gondii: ATP + RNA 3'-terminal-phosphate -> AMP + diphosphate + RNA terminal-2',3'-cyclic-phosphate [Filipowicz 1998]
Cloning in Arabidopsis thaliana / Caenorhabditis elegans / Dictyostelium discoideum / Toxoplasma gondii: expressed sequence tags encoding cyclase like protein identified [Filipowicz 1998]
Names used in Arabidopsis thaliana / Caenorhabditis elegans / Dictyostelium discoideum / Toxoplasma gondii: RNA 3'-terminal phosphate cyclase [Filipowicz 1998]

Protein in Danio rerio: zebra fish [Filipowicz 1998]
Substrates and products in Danio rerio: ATP + RNA 3'-terminal-phosphate -> AMP + diphosphate + RNA terminal-2',3'-cyclic-phosphate [Filipowicz 1998]
Cloning in Danio rerio: expressed sequence tags encoding cyclase like protein identified [Filipowicz 1998]
Names used in Danio rerio: RNA 3'-terminal phosphate cyclase [Filipowicz 1998]

Protein in Drosophila melanogaster: fruit fly [Filipowicz 1998]
Substrates and products in Drosophila melanogaster: ATP + RNA 3'-terminal-phosphate -> AMP + diphosphate + RNA terminal-2',3'-cyclic-phosphate [Filipowicz 1998]
Cloning in Drosophila melanogaster: expressed sequence tags encoding cyclase like protein identified [Filipowicz 1998]
Names used in Drosophila melanogaster: RNA 3'-terminal phosphate cyclase [Filipowicz 1998]

Protein in Pseudomonas aeruginosa: studied in [Filipowicz 1998]
Substrates and products in Pseudomonas aeruginosa: ATP + RNA 3'-terminal-phosphate -> AMP + diphosphate + RNA terminal-2',3'-cyclic-phosphate [Filipowicz 1998]
Cloning in Pseudomonas aeruginosa: gene encoding cyclase like protein present [Filipowicz 1998]
Names used in Pseudomonas aeruginosa: RNA 3'-terminal phosphate cyclase [Filipowicz 1998]

References:
[Reinberg 1985] Reinberg, D.; Arenas, J.; Hurwitz, J. The enzymatic conversion of 3'-phosphate terminated RNA chains to 2',3'-cyclic phosphate derivatives (1985), J. Biol. Chem., 260, 6088-6097.
[Filipowicz 1983] Filipowicz, W.; Konarska, M.; Gross, H.J.; Shatkin, A.J. RNA 3'-terminal phosphate cyclase activity and RNA ligation in HeLa cell extract (1983), Nucleic Acids Res., 11, 1405-1418.
[Vicente 1988] Vicente, O.; Filipowicz, W. Purification of RNA 3'-terminal phosphate cyclase from HeLa cells (1988), Eur. J. Biochem., 17, 431-439.
[Filipowicz 1990] Filipowicz, W.; Vicente, O. RNA 3'-terminal phosphate cyclase from HeLa cells (1990), Methods Enzymol., 181, 499-510.
[Genschik 1997] Genschik, P.; Billy, E.; Swianiewicz, M.; Filipowicz, W. The human RNA 3'-terminal phosphate cyclase is a member of a new family of proteins conserved in eucarya, bacteria and archaea (1997), EMBO J., 16, 2955-2967.
[Gu 1997] Gu, J.; Shumyatsky, G.; Makan, N.; Reddy, R. Formation of 2',3'-cyclic phosphates at the 3' end of human U6 small nuclear RNA in vitro. Identification of 2',3'-cyclic phosphates at the 3' ends of human signal recognition particle and mitochondrial RNA processing RNAs (1997), J. Biol. Chem., 272, 21989-21993.
[Filipowicz 1998] Filipowicz, W.; Billy, E.; Drabikowski, K.; Genschik, P. Cyclases of the 3'-terminal phosphate in RNA: a new family of RNA processing enzymes conserved in Eucarya, Bacteria and Archaea (1998), Acta Biochim. Pol., 45, 895-906.
[Billy 2000] Billy, E.; Wegierski, T.; Nasr, F.; Filipowicz, W. Rcl1p, the yeast protein similar to the RNA 3'-phosphate cyclase, associates with U3 snoRNP and is required for 18S rRNA biogenesis (2000), EMBO J., 19, 2115-2126.
[Genschik 1998] Genschik, P.; Drabikowski, K.; Filipowicz, W. Characterization of the Escherichia coli RNA 3'-terminal phosphate cyclase and its sigma54-regulated operon (1998), J. Biol. Chem., 273, 25516-25526.
[Billy 1999] Billy, E.; Hess, D.; Hofsteenge, J.; Filipowicz, W. Characterization of the adenylation site in the RNA 3'-terminal phosphate cyclase from Escherichia coli (1999), J. Biol. Chem., 274, 34955-34960.
[Palm 2000] Palm, G.J.; Billy, E.; Filipowicz, W.; Wlodawer, A. Crystal structure of RNA 3'-terminal phosphate cyclase, a ubiquitous enzyme with unusual topology (2000), Structure Fold. Des., 8, 13-23.
[Shimizu 2008] Shimizu, S.; Ohki, M.; Ohkubo, N.; Suzuki, K.; Tsunoda, M.; Sekiguchi, T.; Takenaka, A. Crystal structures of RNA 3-terminal phosphate cyclase and its complexes with Mg2+ +ATP, ATP or Mn2+ (2008), Nucleic Acids Symp. Ser., 52, 221-222.
[Shimizu 2009] Shimizu, S.; Ohki, M.; Okubo, N.; Suzuki, K.; Tsunoda, M.; Sekiguchi, T.; Takenaka, A. Crystallization and preliminary crystallographic studies of putative RNA 3-terminal phosphate cyclase from the crenarchaeon Sulfolobus tokodaii (2009), Acta Crystallogr. Sect. F, 65, 565-570.
[Tanaka 2009] Tanaka, N.; Shuman, S. Structure-activity relationships in human RNA 3-phosphate cyclase (2009), RNA, 15, 1865-1874.
[Tanaka 2010] Tanaka, N.; Smith, P.; Shuman, S. Structure of the RNA 3-phosphate cyclase-adenylate intermediate illuminates nucleotide specificity and covalent nucleotidyl transfer (2010), Structure, 18, 449-457.
[Chakravarty 2011] Chakravarty, A.K.; Shuman, S. RNA 3'-phosphate cyclase (RtcA) catalyzes ligase-like adenylylation of DNA and RNA 5'-monophosphate ends (2011), J. Biol. Chem., 286, 4117-4122.
[Das 2013] Das, U.; Shuman, S. 2-Phosphate cyclase activity of RtcA: a potential rationale for the operon organization of RtcA with an RNA repair ligase RtcB in Escherichia coli and other bacterial taxa (2013), RNA, 19, 1355-1362.
[Desai 2014] Desai, K.K.; Bingman, C.A.; Cheng, C.L.; Phillips, G.N. Jr.; Raines, R.T. Structure of RNA 3'-phosphate cyclase bound to substrate RNA (2014), RNA, 20, 1560-1566.
[Zhelkovsky 2014] Zhelkovsky, A.M.; McReynolds, L.A. Polynucleotide 3-terminal phosphate modifications by RNA and DNA ligases (2014), J. Biol. Chem., 289, 33608-33616 .
[Filipowicz 2016] Filipowicz, W. RNA 3-terminal phosphate cyclases and cyclase-like proteins (2016), Postepy Biochem., 62, 327-334 .